CITED1: pathway-derived functional interactions
Reactome functional interaction network. Organism: Homo sapiens.

- CITED1 acts on [activation, same complex] HSPA8.
- CITED1 acts on and is inhibited (-) by [activation, inhibition] CTBP1, HDAC1, HDAC2, NCOR1, RBBP4, RBBP7, SAP18, SAP30, SIN3A, SIN3B, SKI, SNIP1, TGIF1.
- CITED1 inhibits (-) [expression control, inhibition, same complex, same reaction, shared input] EP300.
- CITED1 inhibits and is inhibited by (-) [inhibition, same complex] CREBBP.
- CITED1 is acted on by [expression control] CTCF, JUND, POU2F1, RAD21, SP1, TCF12, TFAP2A, USF1, USF2.
- CITED1 is functionally linked, without direction, to [activation, inhibition] SMAD2, SMAD3, SMAD4.
- CITED1 is functionally linked, without direction, to [same complex, same reaction, shared input] ESR1.
- CITED1 is functionally linked, without direction, to [same complex, shared input] CARM1, DDX5, FOXA1, GATA3, GTF2A1, GTF2A2, PRMT1, TBP.
- CITED1 is functionally linked, without direction, to [same reaction] NCOA1, NCOA3.